Pathway figure: NIRF interaction network
Paper: NIRF constitutes a nodal point in the cell cycle network and is a candidate tumor suppressor. Tsutomu Mori, et al. Cell Cycle. 2011 Oct 1;10(19):3284-3299. PMC3233626, F5
Automatic matches of the figure's words to Homo sapiens gene names (unchecked): CDK6, CDK4, HDAC1, TAF1, TBP, CDK2, PCNA, TAF1B, ING1, CDK1

Caption: The NIRF interaction network. The PPI information for the core cell cycle proteins (cyclin A2, cyclin B1, cyclin D1, cyclin E1, pRB and p53) were retrieved from the Pathway Commons database. Our NIRF interaction data were merged with the retrieved information using the Cytoscape software as described in the Materials and Methods. The symbols are as follows: yellow, cyclins; yellow-green, CDKs; blue, two major tumor suppressors; green, NIRF-interacting proteins included in the retrieved database information. The thicker black lines indicate interactions demonstrated by more than two methods. The interactions between NIRF and PCNA or HDAC1 were shown by both the antibody macroarray and the database information. The thinner black lines denote interactions shown by either the antibody macroarray or the pre-existing information in the database. Gray lines indicate other PPI information from the database.
